Category: Esophageal carcinoma
Organism: Homo sapiens
Source: DisGeNet, disease

Members (6):
1. DCC, EGFR, LZTS1, RNF6, TGFBR2, WWOX